Pharamcologic activators and enhancers of the Wnt/Beta-catenin signaling pathway and known interactions with pathway components (see  for references)
Targeting Wnt Pathways in Disease. Zachary F. Zimmerman, et al. Cold Spring Harb Perspect Biol. 2012 Nov;4(11):a008086. PMC3536347, F2

Pharamcologic activators and enhancers of the Wnt/β-catenin signaling pathway and known interactions with pathway components (see for references). This figure depicts the pathway in the inactive state, in which constitutive phosphorylation of β-catenin by GSK3β targets the protein for ubiquitylation and subsequent proteasomal degradation. In the absence of nuclear β-catenin, TCF-family transcription factors are bound by members of the Groucho family of transcriptional repressors, thus inhibiting target gene expression.

Automatic matches of the figure's words to Homo sapiens gene names (unchecked): SOST, DKK1, LRP6, LRP5, APC
